Tetranitromethane
Mus musculus, Comparative Toxicogenomics Database, MeSH D013774

Tetranitromethane results in increased mutagenesis of gene:
- Kras (PMID 14713543)
